# phosphatidylcholine:retinol O-acyltransferase
KEGG reaction R08389

Equation
Palmitoylphosphatidylcholine + 11-cis-Retinol <=> 11-cis-Retinyl palmitate + 2-Acyl-sn-glycero-3-phosphocholine

Compounds
* 11-cis-Retinol (C00899, C20H30O)
* 11-cis-Retinyl palmitate (C03455, C36H60O2)
* Palmitoylphosphatidylcholine (C03889, C25H49NO8PR)
* 2-Acyl-sn-glycero-3-phosphocholine (C04233, C9H20NO7PR)

Substrate-product pairs
* 11-cis-Retinol / 11-cis-Retinyl palmitate (RC00041)
* Palmitoylphosphatidylcholine / 2-Acyl-sn-glycero-3-phosphocholine (RC00041)

Pathways
* Retinol metabolism (map00830)
* Metabolic pathways (map01100)

Enzymes
* phosphatidylcholine---retinol O-acyltransferase (EC 2.3.1.135)

Orthologs
* phosphatidylcholine-retinol O-acyltransferase (LRAT, K00678): human LRAT
